sitosterol degradation to androstenedione

Organisms with evidence: Mycobacterium tuberculosis H37Rv, Homo sapiens, Saccharomyces cerevisiae, Rhodococcus (subgen. Prescottella) equi, Rhodococcus equi 103S
Source: MetaCyc
The source copy stores no step order; order and directions below are inferred from shared metabolites.

Steps:
1. sitosterol + NAD+ <=> 3-oxo-24-ethyl-cholest-5-ene + NADH + H+ (EC 1.1.1.145; RXN-12789)
   enzyme: sitosterol dehydrogenase, gene not recorded
2. 3-oxo-24-ethyl-cholest-5-ene => 3-oxo-24-ethyl-cholest-4-ene (EC 5.3.3.1; RXN-12790)
   enzyme: 3-oxo-24-ethyl-cholest-5-ene isomerase, gene not recorded
3. 3-oxo-24-ethyl-cholest-4-ene + oxygen + NADH + H+ => 3-oxo-24-ethyl-26-hydroxy-cholest-4-ene + H2O + NAD+ (EC 1.14.13.-; RXN-12788)
   enzyme: 3-oxo-24-ethyl-cholest-4-ene C-26 monooxygenase, gene not recorded
4. 3-oxo-24-ethyl-26-hydroxy-cholest-4-ene + NAD+ => 3-oxo-24-ethyl-26-al-cholest-4-ene + NADH + H+ (EC 1.1.1.-; RXN-12787)
   enzyme: 3-oxo-24-ethyl-26-hydroxy-cholest-4-ene dehydrogenase, gene not recorded
5. 3-oxo-24-ethyl-26-al-cholest-4-ene + NAD+ + H2O => 3-oxo-24-ethyl-cholest-4-en-26-oate + NADH + 2 H+ (EC 1.2.1.-; RXN-12786)
   enzyme: 3-oxo-24-ethyl-26-al-cholest-4-ene dehydrogenase, gene not recorded
6. 3-oxo-24-ethyl-cholest-4-en-26-oate + coenzyme A + ATP => 3-oxo-24-ethyl-cholest-4-en-26-oyl-CoA + AMP + diphosphate (EC 6.2.1.-; RXN-12785)
   enzyme: 3-oxo-24-ethyl-cholest-4-en-26-oate:CoA ligase, gene not recorded
7. 3-oxo-24-ethyl-cholest-4-en-26-oyl-CoA + an oxidized unknown electron carrier => 3-oxo-24-ethyl-cholest-4,24-dien-26-oyl-CoA + a reduced unknown electron carrier (EC 1.3.99.-; RXN-12784)
   enzyme: 3-oxo-24-ethyl-cholest-4-en-26-oyl-CoA dehydrogenase, gene not recorded
8. 3-oxo-24-ethyl-cholest-4,24-dien-26-oyl-CoA + hydrogencarbonate + ATP => 3-oxo-24-(isopropanoyl)-cholest-4,24-dien-26-oyl-CoA + ADP + phosphate + H+ (EC 6.4.1.-; RXN-12782)
   enzyme: 3-oxo-24-ethyl-cholest-4,24-dien-26-oyl-CoA carboxylase, gene not recorded
9. 3-oxo-24-(isopropanoyl)-cholest-4,24-dien-26-oyl-CoA + H2O => 3,24-dioxo-cholest-4-en-26-oate + propanoyl-CoA (EC 3.1.2.-; RXN-12781)
   enzyme: 3-oxo-24-(isopropanoate)-cholest-4,24-dien-26-oyl-CoA hydrolase, gene not recorded
10. 3,24-dioxo-cholest-4-en-26-oate + ATP + coenzyme A => 3,24-dioxocholest-4-en-26-oyl-CoA + AMP + diphosphate (EC 6.2.1.-; RXN-12780)
   enzyme: 3,24-dioxo-cholest-4-en-26-oate:CoA ligase, gene not recorded
11. 3,24-dioxocholest-4-en-26-oyl-CoA + coenzyme A => 3-oxochol-4-en-24-oyl-CoA + propanoyl-CoA (EC 2.3.1.176; RXN-12706)
   enzyme: 3,24-dioxocholest-4-en-27-oyl-CoA:coenzyme A propanoyl-transferase [Mycobacterium tuberculosis], encoded by fadA5 (Rv3546)
12. 3-oxochol-4-en-24-oyl-CoA + an oxidized unknown electron carrier => 3-oxochol-4,22-dien-24-oyl-CoA + a reduced unknown electron carrier (EC 1.3.99.-; RXN-12707)
   enzyme: 3-oxochol-4-en-24-oyl-CoA dehydrogenase [Mycobacterium tuberculosis], encoded by ChsE3 (Rv3573c); cofactors: FAD
13. 3-oxochol-4,22-dien-24-oyl-CoA + H2O => 22-hydroxy-3-oxochol-4-en-24-oyl-CoA (EC 4.2.1.-; RXN-12708)
   enzyme: 3-oxochol-4,22-dien-24-oyl-CoA hydratase, gene not recorded
14. 22-hydroxy-3-oxochol-4-en-24-oyl-CoA + NAD+ => 3,22-dioxochol-4-en-24-oyl-CoA + NADH + H+ (EC 1.1.1.-; RXN-12709)
   no enzyme is linked to this step in the database
15. 3,22-dioxochol-4-en-24-oyl-CoA + coenzyme A => 3-oxo-4-pregnene-20-carboxyl-CoA + acetyl-CoA (EC 2.3.1.16; RXN-12710)
   enzyme: 3-ketoacyl-CoA thiolase, peroxisomal [Homo sapiens], encoded by ACAA1 (P09110); located in peroxisome
   enzyme: 3,22-dioxochol-4-en-24-oyl-CoA:coenzyme A acetyl-transferase [Mycobacterium tuberculosis], encoded by fadA5 (Rv3546); inhibited by coenzyme A (competitive)
   enzyme: 3-oxoacyl CoA thiolase [Saccharomyces cerevisiae], encoded by POT1 (YIL160C)
16. 3-oxo-4-pregnene-20-carboxyl-CoA + an oxidized unknown electron carrier => 3-oxo-4,17-pregnadiene-20-carboxyl-CoA + a reduced unknown electron carrier (EC 1.3.99.-; RXN-12743)
   enzyme: 3-oxo-23,24-bisnorchol-4-en-22-oyl-CoA dehydrogenase [Rhodococcus equi], encoded by chsE2 (E4WCW6) + chsE1 (E4WCW5)
   enzyme: 3-oxo-23,24-bisnorchol-4-en-22-oyl-CoA dehydrogenase [Mycobacterium tuberculosis], encoded by chsE2 (Rv3543c) + chsE1 (Rv3544c)
17. 3-oxo-4,17-pregnadiene-20-carboxyl-CoA + H2O => 17-hydroxy-3-oxo-4-pregnane-20-carboxyl-CoA (EC 4.2.1.-; RXN-12744)
   enzyme: 3-oxo-23,24-bisnorchol-4,17(20)-dien-22-oyl-CoA hydratase [Rhodococcus equi], encoded by chsH2 (E4WCW8) + chsH1 (E4WCW7)
   enzyme: 3-oxo-23,24-bisnorchol-4,17(20)-dien-22-oyl-CoA hydratase [Mycobacterium tuberculosis], encoded by chsH2 (Rv3542c) + chsH1 (Rv3541c)
18. 17-hydroxy-3-oxo-4-pregnane-20-carboxyl-CoA => androst-4-ene-3,17-dione + propanoyl-CoA (EC 2.3.1.-; RXN-12745)
   enzyme: 3-oxo-23,24-bisnorchol-4-en-17-ol-22-oyl-CoA lyase [Rhodococcus equi], encoded by ltp2 (E4WCW9)
   enzyme: 3-oxo-23,24-bisnorchol-4-en-17-ol-22-oyl-CoA lyase [Mycobacterium tuberculosis], encoded by ltp2 (Rv3540c)

Genes (9): fadA5, ChsE3, ACAA1, POT1, chsE2, chsE1, chsH2, chsH1, ltp2

Identifier: PWY-6948
Pathway class: Steroid Degradation
Expected taxonomic range: Bacteria
